MNXR164420: reaction in the MetaNetX namespace

Reaction: arabidiol (MNXM5062) + a reduced flavin (MNXM728238) + O2 (MNXM735438) = an oxidized flavin (MNXM729100) + 14-apo-arabidiol (MNXM819057) + (3E)-4,8-dimethylnona-1,3,7-triene (MNXM9465) + 2 H2O (WATER)
Not balanced or not checked.
EC numbers: 1.14.19

The same reaction in each source database:
- MetaCyc RXN-19692: arabidiol + dioxygen + a reduced [NADPH-hemoprotein reductase] => 14-apo-arabidiol + an oxidized [NADPH-hemoprotein reductase] + 2 H2O + (3E)-4,8-dimethylnona-1,3,7-triene
